Automatic matches of the figure's words to Homo sapiens gene names (unchecked): MYD88, TLR4, IL6, TRAF6, IL18, TNF

Caption: Diagram illustrating the role of miR-1236-3p in modulating the functions of Mtb-infected macrophagesLeft: Mtb recognition by TLR4 triggers the NF-κB signaling pathway, which promotes macrophage-mediated immune killing, effectively suppressing Mtb survival during initial infection. Right: miR-1236-3p targets TLR4 to downregulate the TLR4-mediated downstream NF-κB signaling pathway and reduce the production of antibacterial factors including NO and ROS, facilitating the survival of Mtb in Macrophages
Paper: miR-1236-3p targets Toll-like receptor 4 to suppress the anti-Mycobacterium tuberculosis activity of macrophage. Yating Zhang, et al. iScience. 2025 Jun 20;28(6). PMC12152351, F6
Pathway figure: miR-1236-3p targets Toll-like receptor 4 to suppress the anti-Mycobacterium tuberculosis activity of macrophage
